MGST1 (microsomal glutathione S-transferase 1)
Signalling relations curated in SPIKE. Organism: Homo sapiens.

Upstream: SP1 activates (+) MGST1 by mrna stability [Ekstr?m 2003, PMID 12818425]